Ortholog: RIMS-binding protein 2
KEGG ortholog K17591
Symbol: RIMBP2

Functional classification:
* KEGG Orthology (KO) > Brite Hierarchies > Protein families: metabolism > Protein phosphatases and associated proteins
* Protein phosphatases and associated proteins > Protein serine/threonine phosphatases > Phosphoprotein phosphatases (PPPs) > Protein phosphatase-1 > PP1-interacting proteins (PIPs)

Genes in model organisms:
* Homo sapiens (human): RIMBP2
* Mus musculus (house mouse): Rimbp2
* Caenorhabditis elegans (nematode): rimb-1
* Rattus norvegicus (rat): Rimbp2
* Danio rerio (zebrafish): rimbp2a, rimbp2b

References:
* Hendrickx A et al. Docking motif-guided mapping of the interactome of protein phosphatase-1. Chem Biol 16:365-71 (2009) doi:10.1016/j.chembiol.2009.02.012
* Hibino H et al. RIM binding proteins (RBPs) couple Rab3-interacting molecules (RIMs) to voltage-gated Ca(2+) channels. Neuron 34:411-23 (2002) doi:10.1016/S0896-6273(02)00667-0
